Reaction: CO2 + 3-oxopalmitoyl-[acyl-carrier protein] + acyl carrier protein = myristoyl-[acyl-carrier protein] + Malonyl-[acyl-carrier protein]
Not balanced or not checked.
Compounds:
- CO2 (MNXM13; chebi:16526), CO2, charge 0, SMILES O=C=O
- 3-oxopalmitoyl-[acyl-carrier protein] (MNXM728601; chebi:1639), C16H29O2S*, charge 0, SMILES [*]SC(=O)CC(=O)CCCCCCCCCCCCC
- acyl carrier protein (named as in the source reaction)
- myristoyl-[acyl-carrier protein] (MNXM728548; chebi:50651), C14H27OS*, charge 0, SMILES [*]SC(=O)CCCCCCCCCCCCC
- Malonyl-[acyl-carrier protein] (MNXM731938; sabiorkM:5446), C3H3O4*, charge 0, SMILES [*]OC(=O)CC(=O)O

The same reaction in each source database:
- SABIO-RK: Malonyl-[acyl-carrier protein] + Tetradecanoyl-[acp] = CO2 + Holo-[acyl-carrier protein] + 3-Oxohexadecanoyl-[acp]

Names: beta-ketoacyl-[acyl-carrier-protein] synthase I
EC numbers: 2.3.1.41 (beta-ketoacyl-[acyl-carrier-protein] synthase I)
Source identifiers: SABIO-RK 4606
MetaNetX MNXR149090
